# bacitracin transport system ATP-binding protein
KEGG ortholog K11631
Symbol: bceA, vraD

[Pathways]
* ABC transporters (map02010)
* Two-component system (map02020)

[Functional classification]
* KEGG Orthology (KO) > Brite Hierarchies > Protein families: signaling and cellular processes > Transporters
* Transporters > ABC transporters, prokaryotic type > ABC-2 type and other transporters > Bacitracin transporter

[Genes in model organisms]
* Bacillus subtilis subsp. subtilis 168: bceA

[Cross-references]
* COG: COG1136
* TC: 3.A.1.134

[References]
* Ohki R et al. The BceRS two-component regulatory system induces expression of the bacitracin transporter, BceAB, in Bacillus subtilis. Mol Microbiol 49:1135-44 (2003) PMID:12890034 [Bacillus]
* Li M et al. The antimicrobial peptide-sensing system aps of Staphylococcus aureus. Mol Microbiol 66:1136-47 (2007) doi:10.1111/j.1365-2958.2007.05986.x
